MNXR112468: beta-D-fructofuranosyl-alpha-D-mannopyranoside-6F-phosphate phosphohydrolase

Reaction: beta-D-fructofuranosyl alpha-D-mannopyranoside 6(F)-phosphate + H2O = beta-D-fructofuranosyl alpha-D-mannopyranoside + phosphate
Mass and charge balanced.
Compounds:
- beta-D-fructofuranosyl alpha-D-mannopyranoside 6(F)-phosphate (MNXM1914; chebi:58870), C12H21O14P, charge -2, SMILES O=P([O-])([O-])OC[C@H]1O[C@@](CO)(O[C@H]2O[C@H](CO)[C@@H](O)[C@H](O)[C@@H]2O)[C@@H](O)[C@@H]1O
- H2O (WATER; mnx:WATER), H2O, charge 0, SMILES [H]O[H]
- beta-D-fructofuranosyl alpha-D-mannopyranoside (MNXM3543; chebi:51833), C12H22O11, charge 0, SMILES OC[C@H]1O[C@@](CO)(O[C@H]2O[C@H](CO)[C@@H](O)[C@H](O)[C@@H]2O)[C@@H](O)[C@@H]1O
- phosphate (MNXM9; chebi:43474), HO4P, charge -2, SMILES [H]OP(=O)([O-])[O-]
EC numbers: 3.1.3.79 (mannosylfructose-phosphate phosphatase)

The same reaction in each source database:
- KEGG R08982 (beta-D-fructofuranosyl-alpha-D-mannopyranoside-6F-phosphate phosphohydrolase): beta-D-Fructofuranosyl-alpha-D-mannopyranoside 6F-phosphate + H2O <=> beta-D-Fructofuranosyl-alpha-D-mannopyranoside + Orthophosphate
- MetaCyc RXN-9936: mannosylfructose-phosphate + H2O => mannosylfructose + phosphate
- Rhea 26019: beta-D-fructofuranosyl alpha-D-mannopyranoside 6(F)-phosphate + H2O = beta-D-fructofuranosyl alpha-D-mannopyranoside + phosphate
- ModelSEED rxn13949 (beta-D-fructofuranosyl-alpha-D-mannopyranoside-6F-phosphate phosphohydrolase; MFPP; R08982; beta-D-fructofuranosyl-alpha-D-mannopyranoside-6F-phosphatephosphohydrolase; mannosylfructose-6-phosphate phosphatase; mannosylfructose-phosphate phosphatase): H2O + Mannosylfructose 6-phosphate = Phosphate + Mannosylfructose
